DUMP biosynthesis in Methylibium petroleiphilum (strain ATCC BAA-1232 / LMG 22953 / PM1)

Class: Pyrimidine metabolism

Sub-pathway: dUMP from dCTP (dUTP route)
Step 2 of 2: Deoxyuridine 5'-triphosphate nucleotidohydrolase, gene dut (Mpe_A2570), UniProt A2SIY4, EC 3.6.1.23
  dUTP + H2O = dUMP + diphosphate + H(+) [RHEA:10248]
  Cofactors: Mg(2+)
  Function: This enzyme is involved in nucleotide metabolism: it produces dUMP, the immediate precursor of thymidine nucleotides and it decreases the intracellular concentration of dUTP so that uracil cannot be incorporated into DNA.
  Evidence for the pathway: by sequence model
